RHEA:51452: ursodeoxycholate + reduced [NADPH--hemoprotein reductase] + O2 = beta-muricholate + oxidized [NADPH--hemoprotein reductase] + H2O + H(+)

Left side:
- ursodeoxycholate: CHEBI:78604; formula C24H39O4, charge -1; SMILES C[C@H](CCC(=O)[O-])[C@H]1CC[C@H]2[C@@H]3[C@@H](O)C[C@@H]4C[C@H](O)CC[C@]4(C)[C@H]3CC[C@]12C
- reduced [NADPH--hemoprotein reductase]: GENERIC:11964; reactive part FMNH2 (CHEBI:57618)
- O2 [dioxygen]: CHEBI:15379; formula O2, charge 0; SMILES O=O
Right side:
- beta-muricholate [β-muricholate]: CHEBI:134119; formula C24H39O5, charge -1; SMILES C[C@H](CCC(=O)[O-])[C@H]1CC[C@H]2[C@@H]3[C@@H](O)[C@@H](O)[C@@H]4C[C@H](O)CC[C@]4(C)[C@H]3CC[C@]12C
- oxidized [NADPH--hemoprotein reductase]: GENERIC:11965; reactive part FMN (CHEBI:58210)
- H2O [water]: CHEBI:15377; formula H2O, charge 0; SMILES O
- H(+) [hydron]: CHEBI:15378; formula H, charge 1; SMILES [H+]
Reaction SMILES (left to right): [H][C@@]12C[C@H](O)CC[C@]1(C)[C@@]1([H])CC[C@@]3(C)[C@@]([H])(CC[C@]3([H])[C@H](C)CCC(=O)[O-])[C@]1([H])[C@@H](O)C2.CC1=C(C)C=C2C(=C1)NC1=C(NC(=O)NC1=O)N2C[C@H](O)[C@H](O)[C@H](O)COP(=O)([O-])[O-].O=O>>[H][C@@]12CC[C@]([H])([C@H](C)CCC(=O)[O-])[C@@]1(C)CC[C@]1([H])[C@@]3(C)CC[C@@H](O)C[C@@]3([H])[C@H](O)[C@H](O)[C@@]21[H].CC1=C(C)C=C2C(=C1)/N=C1/C(=O)[N-]C(=O)N=C1N2C[C@H](O)[C@H](O)[C@H](O)COP(=O)([O-])[O-].[H]O[H].[H+]
Status: approved, chemically balanced.

Enzymes curated in Swiss-Prot (2 proteins, 2 organisms):
- Mus musculus (Mouse): Cyp2c70, Cytochrome P450 2C70 (Q91W64; physiological direction left-to-right; experimental; PMID:27638959)
- Rattus norvegicus (Rat): Cyp2c70, Cytochrome P450 2C70 (P19225; physiological direction left-to-right; by similarity)

Literature: PMID:27638959
